# AmtR regulon

Organism: Nocardia farcinica IFM 10152
Source: RegPrecise 3
Regulator type: Transcription factor
Regulation mode: repressor
Size: 6 genes in 2 operons
Method: comparative genomics reconstruction; positions are relative to the first gene's start codon

Regulated operons:
Operon amtR
  Site: AATATCTGTCGGTTGATAGTTTTG at -160 (score 6.7)
  amtR (nfa22230): Transcriptional regulator of urea utilization, TetR family
Operon uctT-amt1-amt2-ucaA-ucaB
  Site: CAAAACTATCAACCGACAGATATT at -51 (score 6.4)
  uctT (nfa22220): Urea carboxylase-related transporter, Amino acid permease family
  amt1 (nfa22210): Urea carboxylase-related aminomethyltransferase (EC 2.1.2.10)
  amt2 (nfa22200): Urea carboxylase-related aminomethyltransferase (EC 2.1.2.10)
  ucaA (nfa22190): Urea carboxylase (EC 6.3.4.6)
  ucaB (nfa22180): Allophanate hydrolase (EC 3.5.1.54)

Biological process: Nitrogen metabolism
Effector: GlnK-AMP, signal transduction protein
Regulator family: TetR
Regulator locus tag: nfa22230
Regulog: AmtR - Nocardiaceae
